Left side:
- (7Z,10Z,13Z)-hexadecatrienoyl-CoA [(7Z,10Z,13Z)-hexadecatrienoyl-CoA(4−)]: CHEBI:177091; formula C37H56N7O17P3S, charge -4; SMILES CC/C=C\C/C=C\C/C=C\CCCCCC(=O)SCCNC(=O)CCNC(=O)[C@H](O)C(C)(C)COP(=O)([O-])OP(=O)([O-])OC[C@H]1O[C@@H](n2cnc3c(N)ncnc32)[C@H](O)[C@@H]1OP(=O)([O-])[O-]
- phytol: CHEBI:17327; formula C20H40O, charge 0; SMILES C/C(=C\CO)CCC[C@H](C)CCC[C@H](C)CCCC(C)C
Right side:
- (7Z,10Z,13Z)-hexadecatrienoate phytyl ester [all-cis-hexadeca-7,10,13-trienoate phytyl ester]: CHEBI:177029; formula C36H64O2, charge 0; SMILES CC/C=C\C/C=C\C/C=C\CCCCCC(=O)OC/C=C(\C)CCC[C@H](C)CCC[C@H](C)CCCC(C)C
- CoA [coenzyme A(4−)]: CHEBI:57287; formula C21H32N7O16P3S, charge -4; SMILES CC(C)(COP(=O)([O-])OP(=O)([O-])OC[C@H]1O[C@@H](n2cnc3c(N)ncnc32)[C@H](O)[C@@H]1OP(=O)([O-])[O-])[C@@H](O)C(=O)NCCC(=O)NCCS
Reaction SMILES (left to right): CC/C=C\C/C=C\C/C=C\CCCCCC(=O)SCCNC(=O)CCNC(=O)[C@H](O)C(C)(C)COP(=O)([O-])OP(=O)([O-])OC[C@H]1O[C@@H](N2C=NC3=C2N=CN=C3N)[C@H](O)[C@@H]1OP(=O)([O-])[O-].C/C(=C\CO)CCC[C@H](C)CCC[C@H](C)CCCC(C)C>>CC/C=C\C/C=C\C/C=C\CCCCCC(=O)OC/C=C(\C)CCC[C@H](C)CCC[C@H](C)CCCC(C)C.CC(C)(COP(=O)([O-])OP(=O)([O-])OC[C@H]1O[C@@H](N2C=NC3=C2N=CN=C3N)[C@H](O)[C@@H]1OP(=O)([O-])[O-])[C@@H](O)C(=O)NCCC(=O)NCCS
Status: approved, chemically balanced.

Enzymes curated in Swiss-Prot (2 proteins, 1 organisms):
- Arabidopsis thaliana (Mouse-ear cress): PES2, Phytyl ester synthase 2, chloroplastic (Q9LW26; physiological direction left-to-right; experimental; PMID:22623494); PES1, Phytyl ester synthase 1, chloroplastic (Q9ZVN2; physiological direction left-to-right; experimental; PMID:22623494)

Literature: PMID:22623494

These participants make up RHEA:68220: (7Z,10Z,13Z)-hexadecatrienoyl-CoA + phytol = (7Z,10Z,13Z)-hexadecatrienoate phytyl ester + CoA
Specific form of: phytol + a fatty acyl-CoA = a fatty acid phytyl ester + CoA (RHEA:68128)
